RHEA:62580: ABC-type cystine transporter

Enzyme classification: EC 7.4.2.12, ABC-type cystine transporter
Equation: D-cystine(out) + ATP + H2O = D-cystine(in) + ADP + phosphate + H(+)
Left side:
- D-cystine [D-cystine zwitterion] (outside): CHEBI:145813; formula C6H12N2O4S2, charge 0; SMILES [NH3+][C@H](CSSC[C@@H]([NH3+])C(=O)[O-])C(=O)[O-]
- ATP [ATP(4−)]: CHEBI:30616; formula C10H12N5O13P3, charge -4; SMILES Nc1ncnc2c1ncn2[C@@H]1O[C@H](COP(=O)([O-])OP(=O)([O-])OP(=O)([O-])[O-])[C@@H](O)[C@H]1O
- H2O [water]: CHEBI:15377; formula H2O, charge 0; SMILES O
Right side:
- D-cystine [D-cystine zwitterion] (inside): CHEBI:145813; formula C6H12N2O4S2, charge 0; SMILES [NH3+][C@H](CSSC[C@@H]([NH3+])C(=O)[O-])C(=O)[O-]
- ADP [ADP(3−)]: CHEBI:456216; formula C10H12N5O10P2, charge -3; SMILES Nc1ncnc2c1ncn2[C@@H]1O[C@H](COP(=O)([O-])OP(=O)([O-])[O-])[C@@H](O)[C@H]1O
- phosphate [hydrogenphosphate]: CHEBI:43474; formula HO4P, charge -2; SMILES O=P([O-])([O-])O
- H(+) [hydron]: CHEBI:15378; formula H, charge 1; SMILES [H+]
Reaction SMILES (left to right): [NH3+][C@H](CSSC[C@@H]([NH3+])C(=O)[O-])C(=O)[O-].NC1=NC=NC2=C1N=CN2[C@@H]1O[C@H](COP(=O)([O-])OP(=O)([O-])OP(=O)([O-])[O-])[C@@H](O)[C@H]1O.[H]O[H]>>[NH3+][C@H](CSSC[C@@H]([NH3+])C(=O)[O-])C(=O)[O-].NC1=NC=NC2=C1N=CN2[C@@H]1O[C@H](COP(=O)([O-])OP(=O)([O-])[O-])[C@@H](O)[C@H]1O.O=P([O-])([O-])O.[H+]
Status: approved, transport across a membrane, chemically balanced.
Cross-references: EcoCyc TRANS-RXN-290; MetaCyc TRANS-RXN-290

Enzymes curated in Swiss-Prot (1 proteins, 1 organisms):
- Escherichia coli (strain K12): tcyN, L-cystine transport system ATP-binding protein TcyN (P37774; curator inference; PMID:26350134)

Literature: PMID:26350134
